(3S)-hydroxy-(7Z)-decenoyl-CoA + NAD(+) = 3-oxo-(7Z)-decenoyl-CoA + NADH + H(+)
Rhea reaction RHEA:84687

Left side:
- (3S)-hydroxy-(7Z)-decenoyl-CoA [(3S,7Z)-3-hydroxydecenoyl-CoA(4−)]: CHEBI:233854; formula C31H48N7O18P3S, charge -4; SMILES CC/C=C\CCC[C@H](O)CC(=O)SCCNC(=O)CCNC(=O)[C@H](O)C(C)(C)COP(=O)([O-])OP(=O)([O-])OC[C@H]1O[C@@H](n2cnc3c(N)ncnc32)[C@H](O)[C@@H]1OP(=O)([O-])[O-]
- NAD(+) [NAD(1−)]: CHEBI:57540; formula C21H26N7O14P2, charge -1; SMILES NC(=O)c1ccc[n+]([C@@H]2O[C@H](COP(=O)([O-])OP(=O)([O-])OC[C@H]3O[C@@H](n4cnc5c(N)ncnc54)[C@H](O)[C@@H]3O)[C@@H](O)[C@H]2O)c1
Right side:
- 3-oxo-(7Z)-decenoyl-CoA [3-oxo-(7Z)-decenoyl-CoA(4−)]: CHEBI:233855; formula C31H46N7O18P3S, charge -4; SMILES CC/C=C\CCCC(=O)CC(=O)SCCNC(=O)CCNC(=O)[C@H](O)C(C)(C)COP(=O)([O-])OP(=O)([O-])OC[C@H]1O[C@@H](n2cnc3c(N)ncnc32)[C@H](O)[C@@H]1OP(=O)([O-])[O-]
- NADH [NADH(2−)]: CHEBI:57945; formula C21H27N7O14P2, charge -2; SMILES NC(=O)C1=CN([C@@H]2O[C@H](COP(=O)([O-])OP(=O)([O-])OC[C@H]3O[C@@H](n4cnc5c(N)ncnc54)[C@H](O)[C@@H]3O)[C@@H](O)[C@H]2O)C=CC1
- H(+) [hydron]: CHEBI:15378; formula H, charge 1; SMILES [H+]
Reaction SMILES (left to right): CC/C=C\CCC[C@H](O)CC(=O)SCCNC(=O)CCNC(=O)[C@H](O)C(C)(C)COP(=O)([O-])OP(=O)([O-])OC[C@H]1O[C@@H](N2C=NC3=C2N=CN=C3N)[C@H](O)[C@@H]1OP(=O)([O-])[O-].NC(=O)C1=CC=C[N+]([C@@H]2O[C@H](COP(=O)([O-])OP(=O)([O-])OC[C@H]3O[C@@H](N4C=NC5=C4N=CN=C5N)[C@H](O)[C@@H]3O)[C@@H](O)[C@H]2O)=C1>>CC/C=C\CCCC(=O)CC(=O)SCCNC(=O)CCNC(=O)[C@H](O)C(C)(C)COP(=O)([O-])OP(=O)([O-])OC[C@H]1O[C@@H](N2C=NC3=C2N=CN=C3N)[C@H](O)[C@@H]1OP(=O)([O-])[O-].NC(=O)C1=CN([C@@H]2O[C@H](COP(=O)([O-])OP(=O)([O-])OC[C@H]3O[C@@H](N4C=NC5=C4N=CN=C5N)[C@H](O)[C@@H]3O)[C@@H](O)[C@H]2O)C=CC1.[H+]
Status: preliminary, chemically balanced.
Gene Ontology function: GO:0003857 (3S)-3-hydroxyacyl-CoA dehydrogenase (NAD+) activity
Comment: Inferred from experimental evidence in parent RHEA:78919.
Specific form of: a medium-chain (3S)-3-hydroxyacyl-CoA + NAD(+) = a medium-chain 3-oxoacyl-CoA + NADH + H(+) (RHEA:78919)

Enzymes curated in Swiss-Prot (4 proteins, 4 organisms):
- Homo sapiens (Human): HADHA, Trifunctional enzyme subunit alpha, mitochondrial (P40939; physiological direction left-to-right; curator inference; PMID:1550553, PMID:38372965, PMID:8163672, PMID:8651282)
- Mus musculus (Mouse): Hadha, Trifunctional enzyme subunit alpha, mitochondrial (Q8BMS1; physiological direction left-to-right; by similarity)
- Rattus norvegicus (Rat): Hadha, Trifunctional enzyme subunit alpha, mitochondrial (Q64428; physiological direction left-to-right; by similarity)
- Sus scrofa (Pig): HADHA, Trifunctional enzyme subunit alpha, mitochondrial (Q29554; physiological direction left-to-right; by similarity)

Literature: PMID:26474213
